Pathway figure: A branching pathway to cyclic sulfonamides by annulation and addition reactions of N‐sulfonyl ketimines
Paper: A Scaffold‐Diversity Synthesis of Biologically Intriguing Cyclic Sulfonamides. Stefan Zimmermann, et al. Chemistry. 2019 Dec 5;25(68):15498-15503. PMC6916640, S2

Caption: A branching pathway to cyclic sulfonamides by annulation and addition reactions of N‐sulfonyl ketimines. DABCO=1,4‐diazabicyclo[2.2.2]octane.
